Reaction: H2O + Nitrocefin <-> Substituted beta-amino acid (SABIO-RK) (part 2 of 2)

Klebsiella pneumoniae: beta-lactamase (EC 3.5.2.6), bla (P0AD64). Source: Probing active site chemistry in SHV beta-lactamase variants at Ambler position 244. Understanding unique properties of inhibitor resistance (PMID 16803899).
  H2O + Nitrocefin => Substituted beta-amino acid
  H2O + Nitrocefin => Substituted beta-amino acid; inhibited by Clavulanic acid
  Nitrocefin + H2O => Substituted beta-amino acid; inhibited by N-2-Thiophen-2-yl-acetamide boronic acid
  H2O + Nitrocefin => Substituted beta-amino acid; inhibited by 3-{(R)-(Dihydroxyboryl)[(2-thienylacetyl)amino]methyl}benzoic acid
  Nitrocefin + H2O => Substituted beta-amino acid; inhibited by Piperacillin
  Nitrocefin + H2O => Substituted beta-amino acid; inhibited by Cephalothin
  H2O + Nitrocefin => Substituted beta-amino acid; inhibited by Meropenem
  values for wildtype SHV-1, pH 7.4, 25.0 °C: Km(Nitrocefin) 2.1e-05 M, kcat(Nitrocefin) 290 s^-1, kcat/Km(Nitrocefin) 1.4e+07 M^-1 s^-1
  values for mutant SHV-1 R244S, pH 7.4, 25.0 °C: Km(Nitrocefin) 5.5e-05 M, kcat(Nitrocefin) 107 s^-1, kcat/Km(Nitrocefin) 2e+06 M^-1 s^-1
  values for mutant SHV-1 R244Q, pH 7.4, 25.0 °C: Km(Nitrocefin) 0.00011 M, kcat(Nitrocefin) 270 s^-1, kcat/Km(Nitrocefin) 2.4e+06 M^-1 s^-1
  values for mutant SHV-1 R244L, pH 7.4, 25.0 °C: Km(Nitrocefin) 0.00059 M, kcat(Nitrocefin) 230 s^-1, kcat/Km(Nitrocefin) 4e+05 M^-1 s^-1
  values for mutant SHV-1 R244E, pH 7.4, 25.0 °C: Km(Nitrocefin) 0.00025 M, kcat(Nitrocefin) 20 s^-1, kcat/Km(Nitrocefin) 8e+04 M^-1 s^-1
Klebsiella pneumoniae: beta-lactamase (EC 3.5.2.6), bla (P0AD64). Source: Role of Asp104 in the SHV beta-lactamase (PMID 16982784).
  H2O + Nitrocefin => Substituted beta-amino acid
  Nitrocefin + H2O => Substituted beta-amino acid
  Nitrocefin + H2O => Substituted beta-amino acid; rate law Michaelis-Menten; recombinant; pH 7.4, 22 °C; Km(Nitrocefin) 2e-05 ± 4e-06 M, kcat 157 ± 7 s^-1, kcat/Km(Nitrocefin) 8e+06 ± 1e+06 M^-1 s^-1
Klebsiella pneumoniae subsp. ozaenae: beta-lactamase (EC 3.5.2.6), bla (P0A9Z9). Source: Role of Ser-238 and Lys-240 in the hydrolysis of third-generation cephalosporins by SHV-type beta-lactamases probed by site-directed mutagenesis and three-dimensional modeling (PMID 8429044).
  Nitrocefin + H2O => Substituted beta-amino acid; rate law Michaelis-Menten; recombinant; pH 7, 25 °C; Km(Nitrocefin) 0.000194 M
  H2O + Nitrocefin => Substituted beta-amino acid
  Nitrocefin + H2O => Substituted beta-amino acid
Kluyvera ascorbata: beta-lactamase (EC 3.5.2.6), Q8VKT5. Source: Characterisation of KLUA-9, a beta-lactamase from extended-spectrum cephalosporin-susceptible Kluyvera ascorbata, and genetic organisation of bla(KLUA-9) (PMID 17196371).
  Nitrocefin + H2O => Substituted beta-amino acid; inhibited by Penicillin G; rate law Competitive inhibition; recombinant; pH 7, 25 °C; Ki(Penicillin G) 1.6e-05 ± 1e-06 M, concentration(Nitrocefin) 7.5e-05 M, unknown(Penicillin G) 6.3e+05 ± 4e+04 M^-1 s^-1, kcat 10 ± 0.1 s^-1
  Nitrocefin + H2O => Substituted beta-amino acid; inhibited by Ampicillin; rate law Competitive inhibition; recombinant; pH 7, 25 °C; unknown(Ampicillin) 4.7e+05 ± 4e+04 M^-1 s^-1, concentration(Nitrocefin) 7.5e-05 M, Ki(Ampicillin) 1.5e-05 ± 1e-06 M, kcat 7 ± 0.1 s^-1
  H2O + Nitrocefin => Substituted beta-amino acid; inhibited by Piperacillin; rate law Competitive inhibition; recombinant; pH 7, 25 °C; unknown(Piperacillin) 4.6e+05 ± 4e+04 M^-1 s^-1, Ki(Piperacillin) 1.1e-05 ± 1e-06 M, kcat 5 ± 0.1 s^-1, concentration(Nitrocefin) 7.5e-05 M
  H2O + Nitrocefin => Substituted beta-amino acid; inhibited by Carbenicillin; rate law Competitive inhibition; recombinant; pH 7, 25 °C; kcat 1 ± 0.1 s^-1, concentration(Nitrocefin) 7.5e-05 M, unknown(Carbenicillin) 6.1e+04 ± 5000 M^-1 s^-1, Ki(Carbenicillin) 1.7e-05 ± 1e-06 M
  H2O + Nitrocefin => Substituted beta-amino acid; inhibited by Cefoxitin; rate law Competitive inhibition; recombinant; pH 7, 25 °C; unknown(Cefoxitin) 43 ± 4 M^-1 s^-1, Ki(Cefoxitin) 1e-05 ± 1e-06 M, concentration(Nitrocefin) 7.5e-05 M, kcat 0.00043 ± 1e-05 s^-1
  Nitrocefin + H2O => Substituted beta-amino acid; inhibited by Cefuroxime; rate law Competitive inhibition; recombinant; pH 7, 25 °C; Ki(Cefuroxime) 1.9e-05 ± 1e-06 M, unknown(Cefuroxime) 1.3e+05 ± 1e+04 M^-1 s^-1, kcat 2.5 ± 0.1 s^-1, concentration(Nitrocefin) 7.5e-05 M
  Nitrocefin + H2O => Substituted beta-amino acid; inhibited by Cefotaxime; rate law Competitive inhibition; recombinant; pH 7, 25 °C; unknown(Cefotaxime) 7.7e+04 ± 3000 M^-1 s^-1, concentration(Nitrocefin) 7.5e-05 M, kcat 3.3 ± 0.1 s^-1, Ki(Cefotaxime) 4.3e-05 ± 1e-06 M
  H2O + Nitrocefin => Substituted beta-amino acid; inhibited by Cefoperazone; rate law Competitive inhibition; recombinant; pH 7, 25 °C; Ki(Cefoperazone) 1.2e-06 ± 1e-07 M, concentration(Nitrocefin) 7.5e-05 M, unknown(Cefoperazone) 1.81e+05 ± 6000 M^-1 s^-1, kcat 0.22 ± 0.02 s^-1
  H2O + Nitrocefin => Substituted beta-amino acid; inhibited by Aztreonam; rate law Competitive inhibition; recombinant; pH 7, 25 °C; kcat 0.24 ± 0.02 s^-1, concentration(Nitrocefin) 7.5e-05 M, Ki(Aztreonam) 0.00039 ± 4e-05 M, unknown(Aztreonam) 620 ± 60 M^-1 s^-1
  Nitrocefin + H2O => Substituted beta-amino acid; inhibited by Imipenem; rate law Competitive inhibition; recombinant; pH 7, 25 °C; concentration(Nitrocefin) 7.5e-05 M, unknown(Imipenem) 69 ± 9 M^-1 s^-1, Ki(Imipenem) 3.4e-06 ± 4e-07 M, kcat 0.00024 ± 1e-05 s^-1
  Nitrocefin + H2O => Substituted beta-amino acid; rate law Michaelis-Menten; recombinant; pH 7, 25 °C; kcat/Km(Nitrocefin) 6.1e+05 ± 1.1e+05 M^-1 s^-1, Km(Nitrocefin) 4.7e-05 ± 6e-06 M, kcat 29 ± 2 s^-1
  H2O + Nitrocefin => Substituted beta-amino acid; inhibited by Clavulanic acid
  H2O + Nitrocefin => Substituted beta-amino acid; inhibited by Sulbactam
  Nitrocefin + H2O => Substituted beta-amino acid; inhibited by Tazobactam
Moraxella catarrhalis: beta-lactamase (EC 3.5.2.6).
  Nitrocefin + H2O => Substituted beta-amino acid; rate law Michaelis-Menten; pH 7, 30 °C; concentration(Nitrocefin) 3.45e-06 to 3.45e-05 M, Km(Nitrocefin) 6.9e-06 M, kcat/Km(Nitrocefin) 2.2e+07 M^-1 s^-1, kcat 151 s^-1
Moraxella catarrhalis: beta-lactamase (EC 3.5.2.6), bla (Q49095). Source: Characterization of cell-bound papain-soluble beta-lactamases in BRO-1 and BRO-2 producing strains of Moraxella (Branhamella) catarrhalis and Moraxella nonliquefaciens (PMID 1396750).
  H2O + Nitrocefin => Substituted beta-amino acid; rate law Michaelis-Menten; pH 7, 30 °C; Km(Nitrocefin) 1.1e-05 M, kcat 233 s^-1, concentration(Nitrocefin) 5.5e-06 to 5.5e-05 M, kcat/Km(Nitrocefin) 2.1e+07 M^-1 s^-1
Morganella morganii: beta-lactamase (EC 3.5.2.6).
  H2O + Nitrocefin => Substituted beta-amino acid; rate law Michaelis-Menten; recombinant; pH 7, 30 °C; kcat 93 ± 8 s^-1, Km(Nitrocefin) 2.5e-05 ± 4e-06 M, kcat/Km(Nitrocefin) 3.8e+06 ± 3e+05 M^-1 s^-1
Mycobacterium tuberculosis: beta-lactamase (EC 3.5.2.6).
  H2O + Nitrocefin => Substituted beta-amino acid; rate law Competitive inhibition; recombinant; pH 6, 37 °C; Ki(Clavulanic acid) 4e-07 M, concentration(Clavulanic acid) 2e-06 to 1e-05 M, concentration(Nitrocefin) 0.0001 M
  H2O + Nitrocefin => Substituted beta-amino acid; rate law Competitive inhibition; recombinant; pH 6, 37 °C; concentration(Sulbactam) 2e-06 to 1e-05 M, concentration(Nitrocefin) 0.0001 M, Ki(Sulbactam) 5e-07 M
Mycobacterium tuberculosis: beta-lactamase (EC 3.5.2.6). Source: Recombinant expression and characterization of the major beta-lactamase of Mycobacterium tuberculosis (PMID 9624479).
  H2O + Nitrocefin => Substituted beta-amino acid; inhibited by Clavulanic acid; rate law Competitive inhibition; pH 6, 37 °C; concentration(Clavulanic acid) 2e-06 to 1e-05 M, concentration(Nitrocefin) 0.0001 M, Ki(Clavulanic acid) 1.1e-06 M
  H2O + Nitrocefin => Substituted beta-amino acid; inhibited by Sulbactam; rate law Competitive inhibition; pH 6, 37 °C; Ki(Sulbactam) 3.6e-06 M, concentration(Sulbactam) 2e-06 to 1e-05 M, concentration(Nitrocefin) 0.0001 M
Mycobacterium tuberculosis: beta-lactamase (EC 3.5.2.6), blaC (A5U493). Source: Recombinant expression and characterization of the major beta-lactamase of Mycobacterium tuberculosis (PMID 9624479).
  Nitrocefin + H2O => Substituted beta-amino acid; rate law Michaelis-Menten; recombinant; pH 6, 37 °C; kcat 31 s^-1, Vmax 0.001 mol s^-1 g^-1, Km(Nitrocefin) 8.1e-05 M, concentration(Nitrocefin) 1.11e-05 to 0.0001 M
  Nitrocefin + H2O => Substituted beta-amino acid; rate law Michaelis-Menten; pH 6, 37 °C; Km(Nitrocefin) 0.000114 M, concentration(Nitrocefin) 1.11e-05 to 0.0001 M, Vmax 9.333e-06 mol s^-1 g^-1
  H2O + Nitrocefin => Substituted beta-amino acid; rate law Michaelis-Menten; pH 6, 37 °C; concentration(Nitrocefin) 1.11e-05 to 0.0001 M, Vmax 1.567e-05 mol s^-1 g^-1, Km(Nitrocefin) 0.000105 M
  H2O + Nitrocefin => Substituted beta-amino acid; inhibited by 3-Aminophenylboronic acid
Mycobacterium tuberculosis: beta-lactamase (EC 3.5.2.6), blaC (P9WKD3). Source: Irreversible inhibition of the Mycobacterium tuberculosis beta-lactamase by clavulanate (PMID 17915954).
  H2O + Nitrocefin => Substituted beta-amino acid; inhibited by Clavulanic acid; rate law Inhibition; recombinant; pH 6.4; concentration(Clavulanic acid) 0 to 7e-05 M, concentration(unknown compound) 2e-10 M, Ki(Clavulanic acid) 1.21e-05 M, concentration(Nitrocefin) 0.0001 M, rate const. 0.02667 ± 0.0006667 s^-1
  H2O + Nitrocefin => Substituted beta-amino acid; inhibited by Tazobactam; rate law Inhibition; recombinant; rate const. 0.0003 ± 6.667e-05 s^-1, concentration(Nitrocefin) 0.0001 M, concentration(Tazobactam) 0 to 7e-05 M, Ki(Tazobactam) 3.4e-07 ± 1.2e-07 M, Ki(Tazobactam) 7.5e-06 ± 8e-07 M, concentration(unknown compound) 2e-10 M, rate const. 0.006333 ± 0.0001667 s^-1
  H2O + Nitrocefin => Substituted beta-amino acid; inhibited by Sulbactam; rate law Competitive inhibition; recombinant; kcat/Km(Nitrocefin) 1.95e+06 ± 1e+05 M^-1 s^-1, Ki(Sulbactam) 7e-07 ± 5e-08 M, concentration(Sulbactam) 0 to 4e-06 M, Km(Nitrocefin) 5.7e-05 ± 2e-06 M, kcat 111.3 ± 4.333 s^-1, concentration(Nitrocefin) 0.0001 M, concentration(unknown compound) 2e-10 M
  Nitrocefin + H2O => Substituted beta-amino acid; rate law Michaelis-Menten; recombinant; Km(Nitrocefin) 5.7e-05 ± 2e-06 M, kcat/Km(Nitrocefin) 1.95e+06 ± 1e+05 M^-1 s^-1, kcat 111.3 ± 4.333 s^-1, concentration(unknown compound) 1.7e-09 to 3e-07 M
Nocardia farcinica: beta-lactamase (EC 3.5.2.6), bla (Q5YXD6). Source: Partial characterization of Nocardia farcinica beta-lactamases (PMID 8239595).
  Nitrocefin + H2O => Substituted beta-amino acid; inhibited by Clavulanic acid
  H2O + Nitrocefin => Substituted beta-amino acid; inhibited by Tazobactam
  Nitrocefin + H2O => Substituted beta-amino acid; inhibited by Cloxacillin
  H2O + Nitrocefin => Substituted beta-amino acid; inhibited by BRL42715
  H2O + Nitrocefin => Substituted beta-amino acid; inhibited by Sulbactam
  Nitrocefin + H2O => Substituted beta-amino acid; inhibited by Tazobactam
  Nitrocefin + H2O => Substituted beta-amino acid; inhibited by Imipenem
  Nitrocefin + H2O => Substituted beta-amino acid; inhibited by BRL42715
  Nitrocefin + H2O => Substituted beta-amino acid; inhibited by Sulbactam
  H2O + Nitrocefin => Substituted beta-amino acid; inhibited by Clavulanic acid
  H2O + Nitrocefin => Substituted beta-amino acid; inhibited by Cloxacillin
  H2O + Nitrocefin => Substituted beta-amino acid; inhibited by Imipenem
Ochrobactrum anthropi: beta-lactamase (EC 3.5.2.6), dap (Q9ZBA9). Source: Specificity inversion of Ochrobactrum anthropi D-aminopeptidase to a D,D-carboxypeptidase with new penicillin binding activity by directed mutagenesis (PMID 16131658).
  Nitrocefin + H2O => Substituted beta-amino acid
  H2O + Nitrocefin => Substituted beta-amino acid
  values for mutant DAP-475G487, pH 7.0, 30.0 °C: Km(Nitrocefin) 2.9e-05 M, kcat(Nitrocefin) 0.0016 s^-1
  values for mutant DAP-475G487-N275R, pH 7.0, 30.0 °C: Km(Nitrocefin) 2.6e-05 M, kcat(Nitrocefin) 0.0008 s^-1
Proteus mirabilis: beta-lactamase (EC 3.5.2.6), Q9F0F5. Source: Characterization of a new extended-spectrum beta-lactamase (TEM-87) isolated in Proteus mirabilis during an Italian survey (PMID 11850290).
  Nitrocefin + H2O => Substituted beta-amino acid; inhibited by Penicillin G; recombinant; pH 7, 30 °C; Km(Penicillin G) 6.2e-06 M, concentration(Nitrocefin) 0.0001 M, kcat/Km(Penicillin G) 6.3e+06 M^-1 s^-1, kcat 39 s^-1
  Nitrocefin + H2O => Substituted beta-amino acid; inhibited by Ampicillin; recombinant; pH 7, 30 °C; kcat/Km(Ampicillin) 3.3e+06 M^-1 s^-1, concentration(Nitrocefin) 0.0001 M, Km(Ampicillin) 5.5e-06 M, kcat 18 s^-1
  H2O + Nitrocefin => Substituted beta-amino acid; inhibited by Carbenicillin; recombinant; pH 7, 30 °C; Km(Carbenicillin) 1.5e-06 M, kcat 6.7 s^-1, kcat/Km(Carbenicillin) 4.5e+06 M^-1 s^-1, concentration(Nitrocefin) 0.0001 M
  Nitrocefin + H2O => Substituted beta-amino acid; rate law Michaelis-Menten; recombinant; pH 7, 30 °C; kcat 31 s^-1, Km(Nitrocefin) 1.6e-05 M, kcat/Km(Nitrocefin) 1.9e+06 M^-1 s^-1
  Nitrocefin + H2O => Substituted beta-amino acid; inhibited by Tazobactam
  H2O + Nitrocefin => Substituted beta-amino acid; inhibited by Clavulanic acid
Providencia stuartii: beta-lactamase (EC 3.5.2.6), bla TEM-60 (O68473). Source: Biochemical characterization of laboratory mutants of extended-spectrum beta-lactamase TEM-60 (PMID 15328132).
  Nitrocefin + H2O => Substituted beta-amino acid
  H2O + Nitrocefin => Substituted beta-amino acid; inhibited by Tazobactam
  Nitrocefin + H2O => Substituted beta-amino acid; inhibited by Tazobactam
  values for mutant P51L, pH 7.0, 30.0 °C: Km(Nitrocefin) 0.00018 M, kcat(Nitrocefin) 8 s^-1, kcat/Km(Nitrocefin) 4.4e+04 M^-1 s^-1
  values for mutant K104E, pH 7.0, 30.0 °C: Km(Nitrocefin) 4.1e-05 M, kcat(Nitrocefin) 176 s^-1, kcat/Km(Nitrocefin) 4.3e+06 M^-1 s^-1
  values for mutant S164R, pH 7.0, 30.0 °C: Km(Nitrocefin) 6.5e-05 M, kcat(Nitrocefin) 600 s^-1, kcat/Km(Nitrocefin) 9.2e+06 M^-1 s^-1
Providencia stuartii: beta-lactamase (EC 3.5.2.6), bla TEM-60 (O68473). Source: Ceftazidime and aztreonam resistance in Providencia stuartii: characterization of a natural TEM-derived extended-spectrum beta-lactamase, TEM-60 (PMID 9624494).
  H2O + Nitrocefin => Substituted beta-amino acid; inhibited by Clavulanic acid; rate law Competitive inhibition; recombinant; pH 7, 30 °C; Ki(Clavulanic acid) 7e-07 M, concentration(Nitrocefin) 0.0001 M, concentration(Clavulanic acid) 4.8e-07 to 1.6e-06 M
  H2O + Nitrocefin => Substituted beta-amino acid; inhibited by Tazobactam; rate law Competitive inhibition; recombinant; concentration(Nitrocefin) 0.0001 M, Ki(Tazobactam) 1.8e-08 M, concentration(Tazobactam) 1e-07 to 5e-06 M
  H2O + Nitrocefin => Substituted beta-amino acid; inhibited by Sulbactam; rate law Competitive inhibition; recombinant; Ki(Sulbactam) 7.5e-08 M, concentration(Nitrocefin) 0.0001 M, concentration(Sulbactam) 5e-07 to 5e-06 M
  Nitrocefin + H2O => Substituted beta-amino acid; inhibited by 6-beta-Iodopenicillanic acid; rate law Competitive inhibition; recombinant; Ki(6-beta-Iodopenicillanic acid) 8e-08 M, concentration(Nitrocefin) 0.0001 M
  Nitrocefin + H2O => Substituted beta-amino acid; rate law Michaelis-Menten; recombinant; kcat 5 s^-1, Km(Nitrocefin) 2e-05 M, kcat/Km(Nitrocefin) 8.5e+05 M^-1 s^-1
Pseudomonas aeruginosa: beta-lactamase (EC 3.5.2.6).
  H2O + Nitrocefin => Substituted beta-amino acid; pH 8.2; concentration(Nitrocefin) 5e-05 to 0.0001 M, concentration(unknown compound) 1e-05 to 4e-05 mg/ml, kcat 742 ± 30 s^-1, Km(Nitrocefin) 2.7e-05 ± 2e-06 M, kcat/Km(Nitrocefin) 2.7e-05 ± 2e-06 M^-1 s^-1
Pseudomonas aeruginosa: beta-lactamase (EC 3.5.2.6), blaIMP-1 (Q79MP6). Source: Analysis of the importance of the metallo-beta-lactamase active site loop in substrate binding and catalysis (PMID 12725860).
  Nitrocefin + H2O => Substituted beta-amino acid; inhibited by Thiomandelic acid
  H2O + Nitrocefin => Substituted beta-amino acid
  H2O + Nitrocefin => Substituted beta-amino acid; inhibited by Thiomandelic acid
  Nitrocefin + H2O => Substituted beta-amino acid; inhibited by Thiomandelic acid; rate law Competitive inhibition; recombinant; pH 7.5, 30 °C; Ki(Thiomandelic acid) 3e-08 ± 9e-09 M
  Nitrocefin + H2O => Substituted beta-amino acid; rate law Michaelis-Menten; recombinant; pH 7.5, 30 °C; kcat/Km(Nitrocefin) 1.4e+07 M^-1 s^-1, Km(Nitrocefin) 8.2e-06 ± 1.4e-06 M, kcat 130 ± 25 s^-1
Pseudomonas putida: beta-lactamase (EC 3.5.2.6), blaVIM-6 (Q8GCU7). Source: Characterisation of the metallo-beta-lactamase VIM-6 and its genetic support (PMID 18757180).
  Nitrocefin + H2O => Substituted beta-amino acid; rate law Michaelis-Menten; recombinant; 30 °C; kcat 330 s^-1, Km(Nitrocefin) 1.5e-05 M, kcat/Km(Nitrocefin) 2.2e+07 M^-1 s^-1
  Nitrocefin + H2O => Substituted beta-amino acid; inhibited by Aztreonam; rate law Inhibition; recombinant; 30 °C; Ki(Aztreonam) 0.0036 M, concentration(Nitrocefin) 1e-05 M
Serratia marcescens: beta-lactamase (EC 3.5.2.6), ampC (P18539). Source: Properties of a class C beta-lactamase from Serratia marcescens (PMID 3548700).
  Nitrocefin + H2O => Substituted beta-amino acid; rate law Michaelis-Menten; pH 8.2, 30 °C; Km(Nitrocefin) 4e-05 ± 2e-06 M, kcat 1240 ± 60 s^-1, kcat/Km(Nitrocefin) 3.1e+07 M^-1 s^-1, concentration(Nitrocefin) 0.0002 M
Serratia marcescens: beta-lactamase (EC 3.5.2.6), blaIMP (Q7DHD4). Source: Probing the role of Asp-120(81) of metallo-beta-lactamase (IMP-1) by site-directed mutagenesis, kinetic studies, and X-ray crystallography (PMID 15788415).
  Nitrocefin + H2O => Substituted beta-amino acid; rate law Michaelis-Menten; recombinant; pH 7.4, 30 °C; kcat 466.7 ± 33.33 s^-1, Km(Nitrocefin) 2e-05 ± 3e-06 M, kcat/Km(Nitrocefin) 2.333e+07 ± 5e+06 M^-1 s^-1
  H2O + Nitrocefin => Substituted beta-amino acid
  H2O + Nitrocefin => Substituted beta-amino acid; cofactor Zn2+
  Nitrocefin + H2O => Substituted beta-amino acid
  Nitrocefin + H2O => Substituted beta-amino acid; cofactor Zn2+
  H2O + Nitrocefin => Substituted beta-amino acid; inhibited by Phosphate; rate law Competitive inhibition; recombinant; pH 7.4, 30 °C; Ki(Phosphate) 0.144 M, concentration(Phosphate) 0 to 0.06 M
  Nitrocefin + H2O => Substituted beta-amino acid; inhibited by Phosphate
  H2O + Nitrocefin => Substituted beta-amino acid; inhibited by Phosphate
  Nitrocefin + H2O => Substituted beta-amino acid; inhibited by Phosphate; cofactor Zn2+
Staphylococcus aureus: beta-lactamase (EC 3.5.2.6), blaZ (P00807). Source: Characterization of four beta-lactamases produced by Staphylococcus aureus (PMID 1605608).
  Nitrocefin + H2O => Substituted beta-amino acid; pH 6, 37 °C; Km(Nitrocefin) 6.4e-06 ± 2.6e-06 M, kcat 23.2 ± 2.8 s^-1, concentration(Nitrocefin) 1.11e-05 to 0.0001 M
  H2O + Nitrocefin => Substituted beta-amino acid; pH 6, 37 °C; concentration(Nitrocefin) 1.11e-05 to 0.0001 M, kcat 16.5 ± 1.2 s^-1, Km(Nitrocefin) 1.57e-05 ± 1.5e-06 M
  H2O + Nitrocefin => Substituted beta-amino acid; pH 6, 37 °C; kcat 13.7 ± 0.2 s^-1, Km(Nitrocefin) 2.04e-05 ± 2.1e-06 M, concentration(Nitrocefin) 1.11e-05 to 0.0001 M
  H2O + Nitrocefin => Substituted beta-amino acid; pH 6, 37 °C; Km(Nitrocefin) 5.9e-06 ± 2.1e-06 M, concentration(Nitrocefin) 1.11e-05 to 0.0001 M, kcat 25.6 ± 1.7 s^-1
Stenotrophomonas maltophilia: beta-lactamase (EC 3.5.2.6).
  H2O + Nitrocefin => Substituted beta-amino acid; rate law Michaelis-Menten; recombinant; pH 7, 25 °C; concentration(Nitrocefin) 1.2e-06 to 0.00012 M, kcat 31 ± 1 s^-1, Km(Nitrocefin) 1.2e-05 ± 1e-06 M, kcat/Km(Nitrocefin) 2.6e+06 M^-1 s^-1
  H2O + Nitrocefin => Substituted beta-amino acid; rate law Michaelis-Menten; recombinant; pH 7, 25 °C; kcat 41 ± 1 s^-1, Km(Nitrocefin) 4e-06 ± 1e-06 M, concentration(Nitrocefin) 4e-07 to 4e-05 M
  Nitrocefin + H2O => Substituted beta-amino acid; rate law Competitive inhibition; recombinant; pH 7, 25 °C; concentration(Nitrocefin) 3e-06 to 7.5e-05 M, Ki(Phosphate) 0.03 ± 0.001 M, kcat 41 ± 1 s^-1, concentration(Phosphate) 0 to 0.4 M, Km(Nitrocefin) 4e-06 ± 1e-06 M
Stenotrophomonas maltophilia: beta-lactamase (EC 3.5.2.6), blaS (O51899). Source: An overview of the kinetic parameters of class B beta-lactamases (PMID 8471035).
  H2O + Nitrocefin => Substituted beta-amino acid; rate law Michaelis-Menten; pH 7, 35 °C; Km(Nitrocefin) 7e-06 ± 1e-06 M, kcat 20 s^-1, kcat/Km(Nitrocefin) 2.9e+06 M^-1 s^-1
Stenotrophomonas maltophilia: beta-lactamase (EC 3.5.2.6), P52700. Source: Probing substrate binding to metallo-beta-lactamase L1 from Stenotrophomonas maltophilia by using site-directed mutagenesis (PMID 11876827).
  H2O + Nitrocefin => Substituted beta-amino acid; rate law Michaelis-Menten; recombinant; pH 7, 25 °C; Km(Nitrocefin) 4e-06 ± 1e-06 M, kcat/Km(Nitrocefin) 1e+07 M^-1 s^-1, kcat 41 ± 1 s^-1, concentration(Nitrocefin) 4e-06 to 4e-05 M
  Nitrocefin + H2O => Substituted beta-amino acid
  H2O + Nitrocefin => Substituted beta-amino acid
Stenotrophomonas maltophilia: beta-lactamase (EC 3.5.2.6), P52700. Source: Metal binding Asp-120 in metallo-beta-lactamase L1 from Stenotrophomonas maltophilia plays a crucial role in catalysis (PMID 14573595).
  Nitrocefin + H2O => Substituted beta-amino acid; rate law Michaelis-Menten; recombinant; pH 7, 25 °C; kcat/Km(Nitrocefin) 1e+07 M^-1 s^-1, Km(Nitrocefin) 4.1e-06 ± 1e-06 M, concentration(Nitrocefin) 4.1e-06 to 4.1e-05 M, kcat 41 ± 1 s^-1
  Nitrocefin + H2O => Substituted beta-amino acid
  H2O + Nitrocefin => Substituted beta-amino acid
Stenotrophomonas maltophilia: beta-lactamase (EC 3.5.2.6), P52700. Source: Probing the dynamics of a mobile loop above the active site of L1, a metallo-beta-lactamase from Stenotrophomonas maltophilia, via site-directed mutagenesis and stopped-flow fluorescence spectroscopy (PMID 15271998).
  H2O + Nitrocefin => Substituted beta-amino acid; recombinant; pH 7, 25 °C; Km(Nitrocefin) 4.1e-06 ± 1e-06 M, kcat 41 ± 1 s^-1
  H2O + Nitrocefin => Substituted beta-amino acid
  Nitrocefin + H2O => Substituted beta-amino acid